Complex: Cav1.1 voltage-gated calcium channel complex, CACNA2D1-CACNB3-CACNG1 variant
Organism: Homo sapiens
Complex Portal accession: CPX-8725
Also called: Cav1.1 L‐type channel complex; Skeletal muscle dihydropyridin receptor complex; Skeletal muscle voltage-gated calcium channel complex
Assembly: Heteropentamer

Voltage‐gated calcium channel which reacts to membrane depolarization by opening to allow Ca2+ to move down an electrochemical gradient. The L-type, high voltage-activated Cav1.1 channel is responsible for the excitation-contraction coupling that causes contraction of skeletal muscles in response to changes in membrane potential, relaying an excitatory depolarization in the T-tubular membrane to the calcium release channel in the sarcoplasmic membrane. The action potential-induced conformational changes of the complex activates the type 1 ryanodine receptor (P21817), which releases Ca2+ from the sarcoplasmic reticulum, triggering muscle contraction.

Properties: The transmembrane regions of the alpha1 subunits all share the canonical voltage-gated ion channel fold, consisting of four homologous repeats, each containing six transmembrane helices (S1-S6), are interwoven in a domain-swapped manner. The four sets of S5 and S6 segments enclose the central pore domain, which is responsible for the selective Ca2+ permeation. The S1-S4 segments in each repeat constitute the voltage sensing domains that undergo conformational shifts in response to membrane potential changes, transmitting the electric signals to pore gating. Beta subunits bind via their guanylate kinase domain to the alpha1 subunit, increasing folding of the channels and protecting the channels from endoplasmic reticulum (ER)‐associated proteasomal degradation. The alpha2delta subunit produces an additional increase in current density

Gene Ontology: T-tubule (GO:0030315); positive regulation of muscle contraction (GO:0045933); calcium ion transmembrane transport (GO:0070588); L-type voltage-gated calcium channel complex (GO:1990454); voltage-gated calcium channel activity (GO:0005245); calcium ion binding (GO:0005509)

Components:
CACNB3 (Voltage-dependent L-type calcium channel subunit beta-3, UniProt P54284), 1 copy
CACNA2D1 processed chain (Voltage-dependent calcium channel subunit alpha-2/delta-1, UniProt P54289-PRO_0000005001), 1 copy
CACNA2D1 processed chain (Voltage-dependent calcium channel subunit alpha-2/delta-1, UniProt P54289-PRO_0000005002), 1 copy
CACNG1 (Voltage-dependent calcium channel gamma-1 subunit, UniProt Q06432), 1 copy
CACNA1S (Voltage-dependent L-type calcium channel subunit alpha-1S, UniProt Q13698), 1 copy

Disease: Hypokalemic periodic paralysis (hypoPP) is characterised by episodes of muscle paralysis lasting from a few to 24-48 hours and associated with a fall in blood potassium levels. Prevalence is estimated at around 1 in 100,000. The paralysis most often affects the four limbs, thus resulting in tetraplegia. Principle triggering factors include meals rich in carbohydrates and rest after exercise. Around 70% of cases are associated with mutations in the muscle calcium channel gene CACNA1S [MONDO:0008223].; Malignant hyperthermia (MH) is a pharmacogenetic disorder of skeletal muscle that presents as a hypermetabolic response to potent volatile anesthetic gases such as halothane, sevoflurane, desflurane and the depolarizing muscle relaxant succinylcholine, and rarely in humans, to stresses such as vigorous exercise and heat. The classic signs of MH include marked hyperthermia, tachycardia, tachypnea, increased carbon dioxide production, increased oxygen consumption, acidosis, muscle rigidity and rhabdomyolysis, all of which are related to a hypermetabolic response. In humans, the syndrome is inherited in autosomal dominant pattern [MONDO:0018493].
Rhea reactions: RHEA:29671
Evidence: biological system reconstruction evidence based on homology evidence used in manual assertion (ECO:0005610)
References: PMID 27273705, PMID 26680202